Bulky DNA adducts, increase leads to Increase, DNA strand breaks
Key event relationship 3800, AOP-Wiki
Upstream event: Bulky DNA adducts, increase
Downstream event: Increase, DNA strand breaks

Part of:
- Bulky DNA adducts leading to chromosomal aberrations and mutations (AOP 644)